# Postherpetic neuralgia
Organism: Homo sapiens
Source: DisGeNet, disease

Members (3):
CXCL8, SCN8A, SCN9A